MNXR201701: reaction in the MetaNetX namespace

Reaction: 5-aminomethyl-2-thiouridine(34) in tRNA (MNXM1089961) + AH2 (MNXM1105763) + glyoxylate (MNXM69) = 5-carboxymethylaminomethyl-2-thiouridine(34) in tRNA (MNXM1563375) + A (MNXM35) + H2O (WATER)
Not balanced or not checked.
Compounds:
- 5-aminomethyl-2-thiouridine(34) in tRNA (MNXM1089961; rheaG:10197)
- AH2 (MNXM1105763; chebi:17499), H4*, charge 0, SMILES [H][*]([H])([H])[H]
- glyoxylate (MNXM69; chebi:36655), C2HO3, charge -1, SMILES O=CC(=O)[O-]
- 5-carboxymethylaminomethyl-2-thiouridine(34) in tRNA (MNXM1563375; rheaG:18103)
- A (MNXM35; chebi:13193), H4*, charge 0, SMILES [H][*]([H])([H])[H]
- H2O (WATER; mnx:WATER), H2O, charge 0, SMILES [H]O[H]

The same reaction in each source database:
- Rhea 72279: 5-carboxymethylaminomethyl-2-thiouridine(34) in tRNA + A + H2O = 5-aminomethyl-2-thiouridine(34) in tRNA + glyoxylate + AH2
